Signalling family: LXA4 signalling
Organism: Homo sapiens
Source: CellChatDB v2

Ligand -> receptor pairs (+ joins subunits):
1. LXA4 (made or released through ALOX12) -> FPR2 (non-protein signaling; PMID 33082511)
2. LXA4 (made or released through ALOX5+ALOX5AP+LTC4S) -> FPR2 (non-protein signaling; PMID 33082511)

Ligand-side genes: ALOX12 (Polyunsaturated fatty acid lipoxygenase ALOX12); ALOX5 (Polyunsaturated fatty acid 5-lipoxygenase); ALOX5AP (Arachidonate 5-lipoxygenase-activating protein); LTC4S (Leukotriene C4 synthase)
Receptor genes: FPR2 (N-formyl peptide receptor 2)